Organism: Listeria welshimeri serovar 6b (strain ATCC 35897 / DSM 20650 / CCUG 15529 / CIP 8149 / NCTC 11857 / SLCC 5334 / V8)

Sub-pathway: L-methionine from L-homocysteine (MetE route)
Step 1 of 1: 5-methyltetrahydropteroyltriglutamate--homocysteine methyltransferase, gene metE (lwe1699), UniProt A0AJD5, EC 2.1.1.14
  5-methyltetrahydropteroyltri-L-glutamate + L-homocysteine = tetrahydropteroyltri-L-glutamate + L-methionine [RHEA:21196]
  Cofactors: Zn(2+)
  Evidence for the pathway: by sequence model

Pathway: L-methionine biosynthesis via de novo pathway (amino-acid biosynthesis) in Listeria welshimeri serovar 6b (strain ATCC 35897 / DSM 20650 / CCUG 15529 / CIP 8149 / NCTC 11857 / SLCC 5334 / V8).
